Schematic representation of fructan metabolism in plants
Sweet Immunity: Inulin Boosts Resistance of Lettuce (Lactuca sativa) against Grey Mold (Botrytis cinerea) in an Ethylene-Dependent Manner. Łukasz Paweł Tarkowski, et al. Int J Mol Sci. 2019 Mar;20(5):1052. PMC6429215, F1

Schematic representation of fructan metabolism in plants. FEH = Fructan Exohydrolase; FFT = Fructan:Fructan Fructosyltransferase; SFT = Sucrose:Fructan Fructosyltransferase; SST = Sucrose:Sucrose Fructosyltransferase; VIN = Vacuolar Invertase. 1- and 6- prefixes of enzymes refer to the position of the C of the Fru moiety that is attacked by the enzyme. The 6G- prefix indicates that the enzyme acts on the C6 of the Glc moiety. All the described reactions take place in the vacuole [,]. The biosynthetic pathway of agavins are still under investigation. Although fructans are believed to be stored in the vacuole, their presence in the apoplast suggested a possible vesicular-mediated transport between the vacuole and the apoplast [].
